# CNEP1R1
Organism: Homo sapiens

Complexes listed under this subunit:
1. CNEP1R1 x2 [PDB; PDB:8ujm]
2. Nem1-Spo7 phosphatase complex: CTDNEP1, CNEP1R1 [Compleat]